KCNB1 (Homo sapiens): relations recorded in HumanCyc
Pathway Commons derived these pairs by rule from the database's reactions. Any PMIDs belong to those reactions, and may not test the pair.

KCNB1 catalyses a step that follows the step catalysed by SLC24A1.
KCNB1 catalyses a step that precedes the step catalysed by SLC24A1.
KCNB1 controls transport of the chemical potassium(1+) [PMID 9023774, 9230439, 9452476, 9831708, 10025409, 10219239 and 51 more].